Regulon: PsrA regulon
Species: Caulobacter crescentus CB15
Database: RegPrecise 3
Biological process: Fatty acid degradation
Effector: Oleate
Regulator family: TetR
Regulator locus tag: CC2080
Regulog: PsrA - Caulobacterales
Regulator type: Transcription factor
Regulation mode: repressor
Size: 34 genes in 22 operons
Method: comparative genomics reconstruction; positions are relative to the first gene's start codon

Regulated operons:
- fadA. Site: ATTCAAACTAACGTTTAACG at -34 (score 5.4). Genes: fadA (CC3462): 3-ketoacyl-CoA thiolase (EC 2.3.1.16) @ Acetyl-CoA acetyltransferase (EC 2.3.1.9).
- fadB-fadD. Site: TGTCAAACAACCGTTCAAAC at -45 (score 5.2). Genes: fadB (CC3189): Enoyl-CoA hydratase (EC 4.2.1.17) / 3-hydroxyacyl-CoA dehydrogenase (EC 1.1.1.35) / 3-hydroxybutyryl-CoA epimerase (EC 5.1.2.3); fadD (CC3188): Long-chain-fatty-acid--CoA ligase (EC 6.2.1.3).
- CC2093-fadL. Site: AACCAAACACACGTTTGAGG at -31 (score 5.1). Genes: CC2093: Oxidoreductase, short chain dehydrogenase/reductase family; fadL (CC2094): Long-chain fatty acid transport protein.
- CC3089. Site: GGGCGAACAGATGTTTGACT at -70 (score 4.8). Genes: CC3089: Bll1370 protein.
- CC1111-CC1110-CC1109. Site: CATCTAACAAGTGTTTGATC at -40 (score 4.5). Genes: CC1111: Beta-ketoadipyl CoA thiolase (EC 2.3.1.-); CC1110: acyl-CoA dehydrogenase family protein; CC1109: COGs COG3777.
- CC3076. Site: ATTCAAACAAACGTTTAGGG at -28 (score 5.3). Genes: CC3076: Oxidoreductase, short-chain dehydrogenase/reductase family.
- psrA. Site: ATTCGAACGCCCGTAAGACT at -46 (score 4.4). Genes: psrA (CC2080): Transcriptional regulator for fatty acid degradation PsrA, TetR family.
- CC2074. Site: ATCCGAACACCTGTTCGAAA at -29 (score 5.1). Genes: CC2074: Bll6692 protein.
- CC2049-CC2050. Site: ATGCGAACGATCGTTTGAAT at -89 (score 5.4). Genes: CC2049: Acyl-CoA dehydrogenase family protein; CC2050: Acyl-CoA dehydrogenase family protein.
- CC0244-phhB. Site: GCTCAAACAAGCGTTTGAGG at -25 (score 5.5). Genes: CC0244: HAD-superfamily hydrolase; phhB (CC0245): Pterin-4-alpha-carbinolamine dehydratase (EC 4.2.1.96).
- CC0427. Site: GGCAAAACAAGCGTTTGACG at -69 (score 5.2). Genes: CC0427: Acyl-CoA dehydrogenase, short-chain specific (EC 1.3.99.2).
- fadD2. Site: CCTCAAACGCATGTTTGCAT at -99 (score 5). Genes: fadD2 (CC1321): Long-chain-fatty-acid--CoA ligase (EC 6.2.1.3).
- paaI-CC3308. Site: TTTCAAACGCTTGTTAGCCT at -26 (score 5). Genes: paaI (CC3309): Phenylacetic acid degradation protein paaI; CC3308: alpha/beta hydrolase fold protein.
- echH. Site: GGTCATACGATCGTTTAAAA at -39 (score 5.1). Genes: echH (CC0947): Enoyl-CoA hydratase [valine degradation] (EC 4.2.1.17).
- CC0246. Site: ATTCAAACTGCTGTTTGAAT at -41 (score 5.5). Genes: CC0246: 2,5-dichloro-2,5-cyclohexadiene-1,4-diol dehydrogenase.
- CC1967-CC1966-CC1965. Site: CGCCCAACGAACGTTTGAAT at -30 (score 4.8). Genes: CC1967: acetyl-CoA acetyltransferase; CC1966: phosphoglycerate mutase family protein; CC1965: YjeF protein, function unknown.
- CC0942. Site: ATCCAAACAACTGTTCGAGG at -30 (score 5.3). Genes: CC0942: aldehyde dehydrogenase.
- CC3380. Site: CTTCAAACAAGCGTTTCAAG at -41 (score 5.3). Genes: CC3380: Short-chain dehydrogenase/reductase SDR.
- CC3087. Site: AAGAAAACAACTGTTTGGGC at -34 (score 4.6). Genes: CC3087: Methylsuccinyl-CoA dehydrogenase, predicted by (Erb et al, 2007).
- acdH. Site: CTTCAAACAAGCGTTTGACA at -47 (score 5.9). Genes: acdH (CC0690): Acyl-CoA dehydrogenase (EC 1.3.99.3).
- CC1310-CC1311. Site: TTCCAAACGGCCGTTCGAGC at -86 (score 5). Genes: CC1310: Acyl-CoA dehydrogenase, long-chain specific (EC 1.3.99.13); CC1311: Acyl-CoA dehydrogenase family protein.
- CC1568-CC1569-fabL. Site: TCTCAAACAATTGTTTGGGA at -27 (score 5.4). Genes: CC1568: Beta-lactamase class C and other penicillin binding proteins; CC1569: NADP-dependent quinone oxidoreductase, putative; fabL (CC1570): ENOYL-[ACYL-CARRIER-PROTEIN] REDUCTASE (fabL) (NADPH) (EC 1.3.1.9).
